Organism: Vibrio vulnificus (strain CMCP6)

Sub-pathway: 5-aminolevulinate from L-glutamyl-tRNA(Glu)
Step 1 of 2: Glutamyl-tRNA reductase, gene hemA (VV1_0254), UniProt Q8DFF8, EC 1.2.1.70
  (S)-4-amino-5-oxopentanoate + tRNA(Glu) + NADP(+) = L-glutamyl-tRNA(Glu) + NADPH + H(+) [RHEA:12344]
  Function: Catalyzes the NADPH-dependent reduction of glutamyl-tRNA(Glu) to glutamate 1-semialdehyde (GSA).
  Evidence for the pathway: by sequence model
Step 2 of 2: Glutamate-1-semialdehyde 2,1-aminomutase, gene hemL (VV1_1678), UniProt Q8DBX8, EC 5.4.3.8
  (S)-4-amino-5-oxopentanoate = 5-aminolevulinate [RHEA:14265]
  Cofactors: pyridoxal 5'-phosphate
  Location: Cytoplasm
  Evidence for the pathway: by sequence model

Sub-pathway: coproporphyrinogen-III from 5-aminolevulinate
Step 2 of 4: Porphobilinogen deaminase, gene hemC (VV1_1122), UniProt Q8DD85, EC 2.5.1.61
  4 porphobilinogen + H2O = hydroxymethylbilane + 4 NH4(+) [RHEA:13185]
  Cofactors: dipyrromethane
  Function: Tetrapolymerization of the monopyrrole PBG into the hydroxymethylbilane pre-uroporphyrinogen in several discrete steps.
  Evidence for the pathway: by sequence model
Step 4 of 4: Uroporphyrinogen decarboxylase, gene hemE (VV1_1218), UniProt Q8DD14, EC 4.1.1.37
  uroporphyrinogen III + 4 H(+) = coproporphyrinogen III + 4 CO2 [RHEA:19865]
  Location: Cytoplasm
  Function: Catalyzes the decarboxylation of four acetate groups of uroporphyrinogen-III to yield coproporphyrinogen-III.
  Evidence for the pathway: by sequence model

Sub-pathway: protoporphyrinogen-IX from coproporphyrinogen-III (O2 route)
Step 1 of 1: Oxygen-dependent coproporphyrinogen-III oxidase, gene hemF (VV1_1056), UniProt Q8DDD5, EC 1.3.3.3
  coproporphyrinogen III + O2 + 2 H(+) = protoporphyrinogen IX + 2 CO2 + 2 H2O [RHEA:18257]
  Cofactors: a divalent metal cation
  Location: Cytoplasm
  Evidence for the pathway: by sequence model

Pathway: protoporphyrin-IX biosynthesis (porphyrin-containing compound metabolism) in Vibrio vulnificus (strain CMCP6).
